Equation: (2E,6E)-farnesyl diphosphate = beta-copaene + diphosphate
Left side:
- (2E,6E)-farnesyl diphosphate [2-trans,6-trans-farnesyl diphosphate(3−)]: CHEBI:175763; formula C15H25O7P2, charge -3; SMILES CC(C)=CCC/C(C)=C/CC/C(C)=C/COP(=O)([O-])OP(=O)([O-])[O-]
Right side:
- beta-copaene [β-copaene]: CHEBI:64799; formula C15H24, charge 0; SMILES C=C1CC[C@H]2[C@H]3C1[C@@]2(C)CC[C@H]3C(C)C
- diphosphate [diphosphate(3−)]: CHEBI:33019; formula HO7P2, charge -3; SMILES O=P([O-])([O-])OP(=O)([O-])O
Reaction SMILES (left to right): CC(C)=CCC/C(C)=C/CC/C(C)=C/COP(=O)([O-])OP(=O)([O-])[O-]>>[H][C@]12CCC(=C)C3[C@@]1([H])[C@H](C(C)C)CC[C@]32C.O=P([O-])([O-])OP(=O)([O-])O
Status: approved, chemically balanced.

Enzymes curated in Swiss-Prot (9 proteins, 7 organisms):
- Cananga odorata (Ylang-ylang tree) (Uvaria odorata): TPS2 (A0A7G5KLV1; physiological direction left-to-right; experimental; PMID:25956881)
- Coniophora puteana (strain RWD-64-598) (Brown rot fungus): Copu2 (A0A5M3MFC0; physiological direction left-to-right; experimental; PMID:30348159)
- Coprinopsis cinerea (strain Okayama-7 / 130 / ATCC MYA-4618 / FGSC 9003) (Inky cap fungus) (Hormographiella aspergillata): COP4 (A8NU13; experimental; PMID:20419721)
- Cyclocybe aegerita (Black poplar mushroom) (Agrocybe aegerita): Agr4 (A0A5Q0QP64; physiological direction left-to-right; experimental; PMID:32233445)
- Postia placenta (strain ATCC 44394 / Madison 698-R) (Brown rot fungus) (Poria monticola): STS-01 (A0A348B779; physiological direction left-to-right; experimental; PMID:30105900); STS-02 (A0A348B780; physiological direction left-to-right; experimental; PMID:30105900); STS-10 (B8PD44; physiological direction left-to-right; experimental; PMID:30105900)
- Psilocybe cubensis (Psychedelic mushroom) (Stropharia cubensis): cubA (A0A8H8CMW1; physiological direction left-to-right; experimental; PMID:37614035)
- Xanthium strumarium (Rough cocklebur): TPS1 (A0A142BX70; physiological direction left-to-right; experimental; PMID:26858282)

Literature: PMID:20419721, PMID:19400802, PMID:20889795

Enzyme classification: EC 4.2.3.127, beta-copaene synthase
Cross-references: MetaCyc RXN-8551; KEGG R10006
Rhea entry RHEA:33111.
